Equation: IMP + NAD(+) + H2O = XMP + NADH + H(+)
Participants:
- IMP [IMP(2−)]: CHEBI:58053; formula C10H11N4O8P, charge -2; SMILES O=c1[nH]cnc2c1ncn2[C@@H]1O[C@H](COP(=O)([O-])[O-])[C@@H](O)[C@H]1O
- NAD(+) [NAD(1−)]: CHEBI:57540; formula C21H26N7O14P2, charge -1; SMILES NC(=O)c1ccc[n+]([C@@H]2O[C@H](COP(=O)([O-])OP(=O)([O-])OC[C@H]3O[C@@H](n4cnc5c(N)ncnc54)[C@H](O)[C@@H]3O)[C@@H](O)[C@H]2O)c1
- H2O [water]: CHEBI:15377; formula H2O, charge 0; SMILES O
- XMP [5'-xanthylate(2−)]: CHEBI:57464; formula C10H11N4O9P, charge -2; SMILES O=c1[nH]c(=O)c2ncn([C@@H]3O[C@H](COP(=O)([O-])[O-])[C@@H](O)[C@H]3O)c2[nH]1
- NADH [NADH(2−)]: CHEBI:57945; formula C21H27N7O14P2, charge -2; SMILES NC(=O)C1=CN([C@@H]2O[C@H](COP(=O)([O-])OP(=O)([O-])OC[C@H]3O[C@@H](n4cnc5c(N)ncnc54)[C@H](O)[C@@H]3O)[C@@H](O)[C@H]2O)C=CC1
- H(+) [hydron]: CHEBI:15378; formula H, charge 1; SMILES [H+]
Reaction SMILES (left to right): O=C1NC=NC2=C1N=CN2[C@@H]1O[C@H](COP(=O)([O-])[O-])[C@@H](O)[C@H]1O.NC(=O)C1=CC=C[N+]([C@@H]2O[C@H](COP(=O)([O-])OP(=O)([O-])OC[C@H]3O[C@@H](N4C=NC5=C4N=CN=C5N)[C@H](O)[C@@H]3O)[C@@H](O)[C@H]2O)=C1.[H]O[H]>>O=C1NC(=O)C2=C(N1)N([C@@H]1O[C@H](COP(=O)([O-])[O-])[C@@H](O)[C@H]1O)C=N2.NC(=O)C1=CN([C@@H]2O[C@H](COP(=O)([O-])OP(=O)([O-])OC[C@H]3O[C@@H](N4C=NC5=C4N=CN=C5N)[C@H](O)[C@@H]3O)[C@@H](O)[C@H]2O)C=CC1.[H+]
Status: approved, chemically balanced.

Enzymes curated in Swiss-Prot (89 proteins, 77 organisms):
- Borreliella burgdorferi (strain ATCC 35210 / DSM 4680 / CIP 102532 / B31) (Borrelia burgdorferi): guaB (P49058; experimental; PMID:9268334)
- Cryptosporidium parvum: 56k.02 (Q8T6T2; experimental; PMID:15269207)
- Homo sapiens (Human): IMPDH2 (P12268; experimental; PMID:7763314, PMID:7903306); IMPDH1 (P20839; by sequence model)
- Mycobacterium tuberculosis (strain ATCC 25618 / H37Rv): guaB (P9WKI7; experimental; PMID:20491506, PMID:21081761)
- Acinetobacter calcoaceticus: guaB (P31002; by sequence model)
- Aquifex aeolicus (strain VF5): guaB (O67820; by sequence model)
- Arabidopsis thaliana (Mouse-ear cress): IMPDH (P47996; by sequence model); At1g16350 (Q9SA34; by sequence model)
- Aspergillus fumigatus (strain ATCC MYA-4609 / CBS 101355 / FGSC A1100 / Af293) (Neosartorya fumigata): AFUA_2G03610 (Q4WHZ9; by sequence model)
- Bacillus subtilis (strain 168): guaB (P21879; by sequence model)
- Bifidobacterium longum (strain NCC 2705): guaB (Q8G3N6; by sequence model)
- Bos taurus (Bovine): IMPDH1 (A0JNA3; by sequence model); IMPDH2 (Q3SWY3; by similarity)
- Caenorhabditis elegans: T22D1.3 (Q9GZH3; by sequence model)
- Candida albicans (Yeast): IMH3 (O00086; by sequence model)
- Candida albicans (strain SC5314 / ATCC MYA-2876) (Yeast): IMH3 (Q59Q46; by sequence model)
- Chlorobaculum parvum (strain DSM 263 / NCIMB 8327) (Chlorobium vibrioforme subsp. thiosulfatophilum): guaB (O50316; by sequence model)
- Chlorobaculum tepidum (strain ATCC 49652 / DSM 12025 / NBRC 103806 / TLS) (Chlorobium tepidum): guaB (Q8KCW4; by sequence model)
- Cricetulus griseus (Chinese hamster) (Cricetulus barabensis griseus): IMPDH2 (P12269; by similarity)
- Cryptococcus deneoformans (strain JEC21 / ATCC MYA-565) (Cryptococcus neoformans var. neoformans serotype D): CNA04240 (Q5KP44; by sequence model)
- Danio rerio (Zebrafish) (Brachydanio rerio): impdh2 (B0UXP9; by similarity); impdh1b (Q5RGV1; by sequence model); impdh1a (Q6GMG5; by sequence model)
- Dictyostelium discoideum (Social amoeba): impdh (Q54QQ0; by sequence model)
- Drosophila melanogaster (Fruit fly): ras (Q07152; by sequence model)
- Escherichia coli (strain K12): guaB (P0ADG7; by sequence model)
- Escherichia coli O157:H7: guaB (P0ADG8; by sequence model)
- Haemophilus influenzae (strain ATCC 51907 / DSM 11121 / KW20 / Rd): guaB (P44334; by sequence model)
- Halalkalibacterium halodurans (strain ATCC BAA-125 / DSM 18197 / FERM 7344 / JCM 9153 / C-125) (Bacillus halodurans): guaB (Q9KGN8; by sequence model)
- Halobacterium salinarum (strain ATCC 700922 / JCM 11081 / NRC-1) (Halobacterium halobium): guaB (Q9HQU4; by sequence model)
- Helicobacter pylori (strain ATCC 700392 / 26695) (Campylobacter pylori): guaB (P56088; by sequence model)
- Helicobacter pylori (strain J99 / ATCC 700824) (Campylobacter pylori J99): guaB (Q9ZL14; by sequence model)
- Korarchaeum cryptofilum (strain OPF8): guaB (B1L5U5; by similarity)
- Leishmania donovani: (P21620; by sequence model)
- Leptospira interrogans serogroup Icterohaemorrhagiae serovar Lai (strain 56601): guaB (Q8F4Q4; by sequence model)
- Methanocaldococcus jannaschii (strain ATCC 43067 / DSM 2661 / JAL-1 / JCM 10045 / NBRC 100440) (Methanococcus jannaschii): guaB (Q59011; by sequence model)
- Mus musculus (Mouse): Impdh2 (P24547; by similarity); Impdh1 (P50096; by sequence model)
- Mycobacterium bovis (strain ATCC BAA-935 / AF2122/97): guaB (P65168; by sequence model)
- Mycobacterium leprae (strain TN): guaB (Q49729; by sequence model)
- Mycobacterium tuberculosis (strain CDC 1551 / Oshkosh): guaB (P9WKI6; by sequence model)
- Neurospora crassa (strain ATCC 24698 / 74-OR23-1A / CBS 708.71 / DSM 1257 / FGSC 987): NCU03117 (Q7SFX7; by sequence model)
- Nitrosopumilus maritimus (strain SCM1): guaB (A9A5Y7; by sequence model)
- Pasteurella multocida (strain Pm70): guaB (Q9L6B7; by sequence model)
- Penicillium brevicompactum: mpaF' (A0A0B5L585; by sequence model); mpaF (F1DBB2; by sequence model)
- Penicillium roqueforti (strain FM164): mpaF (W6QIT2; by sequence model)
- Pneumocystis carinii: GUA1 (Q12658; by sequence model)
- Pyrococcus abyssi (strain GE5 / Orsay): guaB (Q9UY49; by sequence model)
- Pyrococcus furiosus (strain ATCC 43587 / DSM 3638 / JCM 8422 / Vc1): guaB (P42851; by sequence model)
- Pyrococcus horikoshii (strain ATCC 700860 / DSM 12428 / JCM 9974 / NBRC 100139 / OT-3): guaB (O58045; by sequence model)
- Rattus norvegicus (Rat): Impdh1 (D3ZLZ7; by sequence model); Impdh2 (E9PU28; by similarity)
- Rhizobium tropici: guaB (Q9KH33; by sequence model)
- Rhodopirellula baltica (strain DSM 10527 / NCIMB 13988 / SH1): guaB (Q7UJL3; by sequence model)
- Saccharomyces cerevisiae (strain ATCC 204508 / S288c) (Baker's yeast): IMD2 (P38697; by sequence model); IMD1 (P39567; by similarity); IMD4 (P50094; by sequence model); IMD3 (P50095; by sequence model)
- Schizosaccharomyces pombe (strain 972 / ATCC 24843) (Fission yeast): gua1 (O14344; by sequence model)
- Shigella flexneri: guaB (P0ADG9; by sequence model)
- Staphylococcus aureus (strain COL): guaB (Q5HIQ7; by sequence model)
- Staphylococcus aureus (strain MRSA252): guaB (Q6GJQ7; by sequence model)
- Staphylococcus aureus (strain MSSA476): guaB (Q6GC82; by sequence model)
- Staphylococcus aureus (strain MW2): guaB (Q8NY70; by sequence model)
- Staphylococcus aureus (strain Mu50 / ATCC 700699): guaB (P65169; by sequence model)
- Staphylococcus aureus (strain N315): guaB (P99106; by sequence model)
- Staphylococcus aureus (strain NCTC 8325 / PS 47): guaB (Q2G0Y7; by sequence model)
- Staphylococcus aureus (strain USA300): guaB (Q2FJM6; by sequence model)
- Staphylococcus aureus (strain bovine RF122 / ET3-1): guaB (Q2YVL6; by sequence model)
- Staphylococcus epidermidis (strain ATCC 12228 / FDA PCI 1200): guaB (Q8CMQ7; by sequence model)
- Staphylococcus epidermidis (strain ATCC 35984 / DSM 28319 / BCRC 17069 / CCUG 31568 / BM 3577 / RP62A): guaB (Q5HRX2; by sequence model)
- Staphylococcus haemolyticus (strain JCSC1435): guaB (Q4L385; by sequence model)
- Staphylococcus saprophyticus subsp. saprophyticus (strain ATCC 15305 / DSM 20229 / NCIMB 8711 / NCTC 7292 / S-41): guaB (Q49UU8; by sequence model)
- Streptococcus pyogenes: guaB (P0C0H6; by sequence model)
- Streptococcus pyogenes serotype M1: guaB (P0C0H7; by sequence model)
- Streptococcus pyogenes serotype M18 (strain MGAS8232): guaB (P68839; by sequence model)
- Streptococcus pyogenes serotype M3 (strain ATCC BAA-595 / MGAS315): guaB (P0DB88; by sequence model)
- Streptococcus pyogenes serotype M3 (strain SSI-1): guaB (P0DB89; by sequence model)
- Streptococcus pyogenes serotype M6 (strain ATCC BAA-946 / MGAS10394): guaB (Q5X9A3; by sequence model)
- Thermoplasma acidophilum (strain ATCC 25905 / DSM 1728 / JCM 9062 / NBRC 15155 / AMRC-C165): guaB (Q9HLK8; by sequence model)
- Toxoplasma gondii: (Q4VRV8; by sequence model)
- Tritrichomonas foetus (Trichomonas foetus) (Tritrichomonas suis): IMPDH (P50097; by sequence model)
- Trypanosoma brucei brucei: (P50098; by sequence model)
- Vigna unguiculata (Cowpea): impdh (Q84XA3; by sequence model)
- Xenopus tropicalis (Western clawed frog) (Silurana tropicalis): impdh1 (F6S675; by sequence model); impdh2 (F7CYY5; by similarity)
- Yersinia pestis: guaB (Q0WD32; by sequence model)

Literature: PMID:20491506, PMID:13778733, PMID:21081761

Enzyme classification: EC 1.1.1.205, IMP dehydrogenase
Gene Ontology function: GO:0003938 IMP dehydrogenase activity
Cross-references: Reactome R-HSA-73794.7; EcoCyc IMP-DEHYDROG-RXN; MetaCyc IMP-DEHYDROG-RXN; KEGG R01130
Rhea entry RHEA:11708.
